Glycine regulon
Caulobacter segnis ATCC 21756, RegPrecise 3

Biological process: Glycine metabolism
Effector: Glycine
Regulator family: RF00504
Regulog: Glycine - Caulobacterales
Regulator type: RNA regulatory element
Size: 4 genes in 1 operons
Method: comparative genomics reconstruction; positions are relative to the first gene's start codon

Regulated operons:
- gcvT-gcvH-gcvP1-gcvP2. Element: TGACCCTCGCGGGAG... at -240 (score 61.3); GCTGGAAAGAGGCTT... at -145 (score 34.4). Genes: gcvT (Cseg_0335): Aminomethyltransferase (glycine cleavage system T protein) (EC 2.1.2.10); gcvH (Cseg_0336): Glycine cleavage system H protein; gcvP1 (Cseg_0337): Glycine dehydrogenase [decarboxylating] (glycine cleavage system P1 protein) (EC 1.4.4.2); gcvP2 (Cseg_0338): Glycine dehydrogenase [decarboxylating] (glycine cleavage system P2 protein) (EC 1.4.4.2).
